MNXR107096: 3-hydroxybenzoate,NADPH:oxygen oxidoreductase (4-hydroxylating)

Reaction: 3-hydroxybenzoate + H(+) + O2 + NADPH = 3,4-dihydroxybenzoate + NADP(+) + H2O
Mass and charge balanced.
Compounds:
- 3-hydroxybenzoate (MNXM1091763; chebi:16193), C7H5O3, charge -1, SMILES O=C([O-])C1=CC=CC(O)=C1
- H(+) (MNXM1; mnx:PROTON), H, charge 1, SMILES [H+]
- O2 (MNXM735438; chebi:15379), O2, charge 0, SMILES O=O
- NADPH (MNXM738702; chebi:57783), C21H26N7O17P3, charge -4, SMILES NC(=O)C1=CN([C@@H]2O[C@H](COP(=O)([O-])OP(=O)([O-])OC[C@H]3O[C@@H](N4C=NC5=C4N=CN=C5N)[C@H](OP(=O)([O-])[O-])[C@@H]3O)[C@@H](O)[C@H]2O)C=CC1
- 3,4-dihydroxybenzoate (MNXM1137687; chebi:36241), C7H5O4, charge -1, SMILES O=C([O-])C1=CC(O)=C(O)C=C1
- NADP(+) (MNXM5; chebi:58349), C21H25N7O17P3, charge -3, SMILES NC(=O)C1=CC=C[N+]([C@@H]2O[C@H](COP(=O)([O-])OP(=O)([O-])OC[C@H]3O[C@@H](N4C=NC5=C4N=CN=C5N)[C@H](OP(=O)([O-])[O-])[C@@H]3O)[C@@H](O)[C@H]2O)=C1
- H2O (WATER; mnx:WATER), H2O, charge 0, SMILES [H]O[H]
EC numbers: 1.14.13.23 (3-hydroxybenzoate 4-monooxygenase)

The same reaction in each source database:
- KEGG R01628 (3-hydroxybenzoate,NADPH:oxygen oxidoreductase (4-hydroxylating)): 3-Hydroxybenzoate + Oxygen + NADPH + H+ <=> 3,4-Dihydroxybenzoate + NADP+ + H2O
- MetaCyc 3-HYDROXYBENZOATE-4-MONOOXYGENASE-RXN: 3-hydroxybenzoate + dioxygen + NADPH + H+ => protocatechuate + H2O + NADP+
- Rhea 11480: 3-hydroxybenzoate + NADPH + O2 + H(+) = 3,4-dihydroxybenzoate + NADP(+) + H2O
- ModelSEED rxn01189 (3-hydroxybenzoate,NADPH:oxygen oxidoreductase (4-hydroxylating); 3-hydroxybenzoate 4-hydroxylase; 3-hydroxybenzoate 4-monooxygenase; R01628): NADPH + O2 + H+ + 3-Hydroxybenzoate = H2O + NADP + Protocatechuate
